MUC7: pathway-derived functional interactions
Reactome functional interaction network. Organism: Homo sapiens.

MUC7 is acted on by [catalysis] A4GNT, B3GNT2, B3GNT3, B3GNT4, B3GNT5, B3GNT6, B3GNT7, B3GNT8, B4GALT5, C1GALT1, C1GALT1C1, CHST4, GALNT1, GALNT10, GALNT11, GALNT12, GALNT13, GALNT14, GALNT15, GALNT2, GALNT3, GALNT4, GALNT5, GALNT6, GALNT7, GALNT8, GALNT9, GCNT1, GCNT3, GCNT4, ST3GAL1, ST3GAL2, ST3GAL3, ST3GAL4, ST6GAL1, ST6GALNAC2, ST6GALNAC4.
MUC7 is functionally linked, without direction, to [same complex, shared input] CLEC10A.